# cholesterol-sulfate sulfohydrolase
KEGG reaction R08941
Also called: steryl-sulfate sulfohydrolase

Equation:
Cholesterol + Sulfate <=> Cholesterol sulfate + H2O

Compounds:
* H2O (C00001, H2O)
* Sulfate (C00059, H2SO4)
* Cholesterol (C00187, C27H46O)
* Cholesterol sulfate (C18043, C27H46O4S)

Substrate-product pairs:
* Cholesterol / Cholesterol sulfate (RC00231)

Pathways:
* Steroid hormone biosynthesis (map00140)
* Metabolic pathways (map01100)

Enzymes:
* steryl-sulfatase (EC 3.1.6.2)

Orthologs:
* steryl-sulfatase (STS, K01131): human STS
